GMP biosynthesis via salvage pathway in Vibrio campbellii (strain ATCC BAA-1116)

Class: Purine metabolism

Sub-pathway: GMP from guanine
Step 1 of 1: Xanthine-guanine phosphoribosyltransferase, gene gpt (VIBHAR_01159), UniProt A7MWU9, EC 2.4.2.-, 2.4.2.22
  guanine + 5-phospho-alpha-D-ribose 1-diphosphate => GMP + diphosphate [RHEA:25424]
  xanthine + 5-phospho-alpha-D-ribose 1-diphosphate => XMP + diphosphate [RHEA:10800]
  hypoxanthine + 5-phospho-alpha-D-ribose 1-diphosphate => IMP + diphosphate [RHEA:17973]
  Cofactors: Mg(2+)
  Location: Cell inner membrane; Peripheral membrane protein
  Function: Purine salvage pathway enzyme that catalyzes the transfer of the ribosyl-5-phosphate group from 5-phospho-alpha-D-ribose 1-diphosphate (PRPP) to the N9 position of the 6-oxopurines guanine and xanthine to form the corresponding ribonucleotides GMP (guanosine 5'-monophosphate) and XMP (xanthosine 5'-monophosphate), with the release of PPi. To a lesser extent, also acts on hypoxanthine.
  Evidence for the pathway: by sequence model
